bile salt-activated lipase (EC 3.1.1.13): catalytic mechanism

Bile salt-activated lipase (BAL) is one of two lipases secreted from the vertebrate pancreas into the intestine for the digestion of fat. It also catalyses vitamin absorption. It acts in concert with pancreatic lipase and colipase for the complete digestion of dietary triglycerides. In a few mammals, BAL is also present in the milk to facilitate fat absorption in infants. Because of its wide range of substrate reactivities, BAL has been documented with several different names, including pancreatic carboxylester lipase, pancreatic cholesterol esterase, triacylglycerol lipase and lysophospholipase. There is evidence to support the importance of BAL for the absorption of cholesterol, vitamin A and triacylglycerol. The hydrolytic activity of BAL on naturally occurring lipids requires the presence of bile salt.
Reference protein: Bile salt-activated lipase, CEL (P30122) of Bos taurus (Bovine)
Reaction: cholesteryl ester (CHEBI:17002) + water (CHEBI:15377) => cholesterol (CHEBI:16113) + fatty acid anion (CHEBI:28868) + hydron (CHEBI:15378)

Mechanism proposal 1 (rating 3 of 3): BAL utilises a Ser/His/Asp catalytic triad to hydrolyse an ester bond by nucleophilic substitution. The reaction has two stages: in the first, an enzyme-substrate bond is formed and in the second it is hydrolysed by water.
Step 1. 
References: Characterization and expression of digestive neutral lipases during ontogeny of Atlantic cod (Gadus morhua) (PMID:20624477); Site-directed Mutagenesis of the Distal Basic Cluster of Pancreatic Bile Salt-dependent Lipase (PMID:15265857); The crystal structure of bovine bile salt activated lipase: insights into the bile salt activation mechanism (PMID:9331420)

Catalytic residues:
- Ala126 (Ala108 in PDB 1aql chain A, CATH 3.40.50.1820), main-N: electrostatic stabiliser
- His453 (His435 in PDB 1aql chain A, CATH 3.40.50.1820): proton shuttle (general acid/base)
- Ala213 (Ala195 in PDB 1aql chain A, CATH 3.40.50.1820), main-N: electrostatic stabiliser
- Ser212 (Ser194 in PDB 1aql chain A, CATH 3.40.50.1820): covalent catalysis
- Asp338 (Asp320 in PDB 1aql chain A, CATH 3.40.50.1820): activator, electrostatic stabiliser
- Gly125 (Gly107 in PDB 1aql chain A, CATH 3.40.50.1820), main-N: electrostatic stabiliser
